HNRNPH2 (Homo sapiens): relations recorded in PhosphoSitePlus

HNRNPH2 has its phosphorylation controlled by CDK2 [PMID 17287340, 17924679, 18187866, 18212344, 18220336, 18452278 and 58 more].